Relations between molecules in a Homo sapiens pathway from PathBank.
The pairs below are inferred automatically from reactions and complexes. Any citations are for those, not for the pair itself.

- AMDHD1 catalyses a step that precedes the step catalysed by FTCD [PMID 7901203, 10773664, 12815595, 15221005].
- CARNMT1 catalyses a step that precedes the step catalysed by CNDP2.
- CARNS1 catalyses a step that precedes the step catalysed by CNDP1.
- CNDP1 catalyses a step that precedes the step catalysed by CARNS1, HARS1, HARS2, PRMT3; HAL [PMID 4026801, 8530107]; HDC [PMID 4026801, 14466899].
- FTCD catalyses a step that precedes the step catalysed by HAL.
- HAL catalyses a step that precedes the step catalysed by CARNS1, FTCD, HARS1, HARS2, HDC, PRMT3; UROC1 [PMID 8530107, 15221005, 15806399, 19304569].
- HDC catalyses a step that precedes the step catalysed by HNMT [PMID 1425659, 7943261, 8145732, 11566133, 14466899, 18154359 and 1 more].
- HNMT catalyses a step that precedes the step catalysed by MAOA.
- MAOA catalyses a step that precedes the step catalysed by ALDH3A1 [PMID 2071588, 3753983, 4156831, 6422947, 8255365, 8920635 and 9 more]; FTCD, HAL.
- UROC1 catalyses a step that precedes the step catalysed by AMDHD1 [PMID 15221005, 19304569]; HAL.
- water is consumed under control of CNDP1.
- S-adenosyl-L-methionine is consumed under control of CARNMT1, PRMT3; HNMT [PMID 7943261].
- ATP is consumed under control of HARS1, HARS2.
- Each of 5-formimidoyltetrahydrofolic acid, L-glutamic acid, 5,6,7,8-tetrahydrofolic acid, N-formimidoyl-L-glutamic acid is consumed under control of FTCD.
- carnosine is consumed under control of CARNMT1; CNDP1 [PMID 4026801].
- L-histidine is consumed under control of CARNS1, HARS1, HARS2, PRMT3; HAL [PMID 8530107]; HDC [PMID 14466899].
- ammonia is consumed under control of HAL.
- Each of beta-alanine, N(tele)-methyl-L-histidine is consumed under control of CARNS1.
- histamine is consumed under control of AOC1 [PMID 12072962]; HNMT [PMID 7943261].
- anserine is consumed under control of CNDP2.
- 3-(4-oxo-4,5-dihydro-1H-imidazol-5-yl)propanoic acid is consumed under control of AMDHD1 [PMID 15221005]; UROC1.
- imidazole-4-acetaldehyde is consumed under control of ALDH2 [PMID 2071588].
- 1-methylimidazole-4-acetaldehyde is consumed under control of ALDH3A1 [PMID 10344773].
- N(tele)-methylhistamine is consumed under control of MAOA.
- trans-urocanic acid is consumed under control of HAL; UROC1 [PMID 15221005, 19304569].
- water is used to produce L-histidine, beta-alanine.
- S-adenosyl-L-methionine is used to produce S-adenosyl-L-homocysteine [PMID 1528988, 1594447, 1847521, 1965190, 2001229, 2403362 and 29 more]; N(pros)-methyl-L-histidine, N(tele)-methylhistamine, anserine.
- ATP is used to produce adenosine 5'-monophosphate, diphosphate(4-).
- Each of 5-formimidoyltetrahydrofolic acid, L-glutamic acid is used to produce 5,6,7,8-tetrahydrofolic acid, N-formimidoyl-L-glutamic acid.
- carnosine is used to produce L-histidine, beta-alanine [PMID 4026801]; S-adenosyl-L-homocysteine, anserine.
- L-histidine is used to produce carnosine [PMID 448355, 487087]; adenosine 5'-monophosphate [PMID 448355, 487087, 911815, 1874447, 1998498, 2176490 and 25 more]; N(pros)-methyl-L-histidine, S-adenosyl-L-homocysteine, ammonia, diphosphate(4-), histamine, trans-urocanic acid.
- ammonia is used to produce L-histidine.
- beta-alanine is used to produce carnosine [PMID 448355, 487087]; anserine.
- histamine is used to produce N(tele)-methylhistamine, S-adenosyl-L-homocysteine, ammonia, hydrogen peroxide, imidazole-4-acetaldehyde.
- anserine is used to produce N(tele)-methyl-L-histidine, beta-alanine.
- Each of 5,6,7,8-tetrahydrofolic acid, N-formimidoyl-L-glutamic acid is used to produce 5-formimidoyltetrahydrofolic acid, L-glutamic acid.
- 3-(4-oxo-4,5-dihydro-1H-imidazol-5-yl)propanoic acid is used to produce N-formimidoyl-L-glutamic acid, trans-urocanic acid.
- imidazole-4-acetaldehyde is used to produce imidazol-4-ylacetic acid.
- 1-methylimidazole-4-acetaldehyde is used to produce 1-methyl-4-imidazoleacetic acid [PMID 10344773].
- N(tele)-methylhistamine is used to produce 1-methylimidazole-4-acetaldehyde, ammonia, hydrogen peroxide.
- trans-urocanic acid is used to produce L-histidine; 3-(4-oxo-4,5-dihydro-1H-imidazol-5-yl)propanoic acid [PMID 15221005, 19304569].
- N(tele)-methyl-L-histidine is used to produce anserine.
- ALDH2 controls production of imidazol-4-ylacetic acid.
- ALDH3A1 controls production of 1-methyl-4-imidazoleacetic acid [PMID 10344773].
- AMDHD1 controls production of N-formimidoyl-L-glutamic acid.
- AOC1 controls production of ammonia [PMID 19764817]; hydrogen peroxide [PMID 2051998, 3111885, 7040832, 8144586, 8920635, 9119395 and 11 more]; imidazole-4-acetaldehyde [PMID 8144586, 8920635, 9653080, 10344773, 15035803, 19764817].
- CARNMT1 controls production of S-adenosyl-L-homocysteine, anserine.
- CARNS1 controls production of anserine, carnosine.
- CNDP1 controls production of L-histidine, beta-alanine [PMID 4026801].
- CNDP2 controls production of N(tele)-methyl-L-histidine, beta-alanine.
- FTCD controls production of 5-formimidoyltetrahydrofolic acid [PMID 7901203, 10773664, 12815595]; 5,6,7,8-tetrahydrofolic acid, L-glutamic acid, N-formimidoyl-L-glutamic acid.
- HAL controls production of L-histidine, ammonia; trans-urocanic acid [PMID 15806399].
- Each of HARS1, HARS2 controls production of adenosine 5'-monophosphate, diphosphate(4-).
- HDC controls production of histamine.
- HNMT controls production of S-adenosyl-L-homocysteine [PMID 7943261]; N(tele)-methylhistamine [PMID 1711890, 7943261, 11566133, 18154359].
- MAOA controls production of ammonia [PMID 4398930, 6408492, 8211186, 8515683]; hydrogen peroxide [PMID 2764901, 3996536, 4156831, 4398930, 6408492, 8211186 and 12 more]; 1-methylimidazole-4-acetaldehyde.
- PRMT3 controls production of N(pros)-methyl-L-histidine, S-adenosyl-L-homocysteine.
- UROC1 controls production of 3-(4-oxo-4,5-dihydro-1H-imidazol-5-yl)propanoic acid [PMID 15221005, 19304569]; trans-urocanic acid.
- water reacts with carnosine.
- S-adenosyl-L-methionine reacts with L-histidine, carnosine, histamine.
- ATP reacts with L-histidine.
- 5-formimidoyltetrahydrofolic acid reacts with L-glutamic acid.
- L-histidine reacts with beta-alanine [PMID 448355, 487087].
- ammonia reacts with trans-urocanic acid.
- beta-alanine reacts with N(tele)-methyl-L-histidine.
- 5,6,7,8-tetrahydrofolic acid reacts with N-formimidoyl-L-glutamic acid.

Genes (17): ALDH2, ALDH3A1, AMDHD1, AOC1, CARNMT1, CARNS1, CNDP1, CNDP2, FTCD, HAL, HARS1, HARS2, HDC, HNMT, MAOA, PRMT3, UROC1
Small molecules (26): 1-methyl-4-imidazoleacetic acid; 1-methylimidazole-4-acetaldehyde; 3-(4-oxo-4,5-dihydro-1H-imidazol-5-yl)propanoic acid; 5,6,7,8-tetrahydrofolic acid; 5-formimidoyltetrahydrofolic acid; ATP; L-glutamic acid; L-histidine; N(pros)-methyl-L-histidine; N(tele)-methyl-L-histidine; N(tele)-methylhistamine; N-formimidoyl-L-glutamic acid; S-adenosyl-L-homocysteine; S-adenosyl-L-methionine; adenosine 5'-monophosphate; ammonia; anserine; beta-alanine; carnosine; diphosphate(4-); histamine; hydrogen peroxide; imidazol-4-ylacetic acid; imidazole-4-acetaldehyde; trans-urocanic acid; water

Pathway: Histidine Metabolism